Type: protein
Organism: Homo sapiens

Targets:
1. [this protein] down-regulates the activity of SIX3 by binding. PMID 12441302
2. [this protein] down-regulates the activity of SIX6 by binding. PMID 12441302
3. [this protein] down-regulates the activity of ZNF503 by binding. PMID 19056829

Regulator: TLE5
Identifier: Q08117
Protein name: TLE family member 5